# Mce2R regulon

Organism: Mycobacterium sp. JLS
Source: RegPrecise 3
Regulator type: Transcription factor
Size: 2 genes in 1 operons
Method: comparative genomics reconstruction; positions are relative to the first gene's start codon

Regulated operons:
- mce2R-fah. Site: CTAACTGGTCAGACCACTTGA at -54 (score 6.2). Genes: mce2R (Mjls_2757): Putative transcriptional regulator, GntR family; fah (Mjls_2758): Fatty acid hydroxylase FAH1P.

Biological process: Fatty acid metabolism
Regulator family: GntR/Others
Regulator locus tag: Mjls_2757
Regulog: Mce2R - Mycobacteriaceae
